Reaction: dATP <-> dATP (SABIO-RK)

Saccharomyces cerevisiae:
  dATP => dATP; recombinant; pH 7, 25 °C; Km(dATP) 0.00051 ± 4e-05 M, Vmax 6.333e-07 ± 1.167e-07 mol s^-1 g^-1
  dATP => dATP; rate law Competitive inhibition; recombinant; pH 7, 25 °C; Ki(Thiamine diphosphate) 0.00023 M
  dATP => dATP; rate law Competitive inhibition; recombinant; pH 7, 25 °C; Ki(Thiamine monophosphate) 0.00027 M
  dATP => dATP; rate law Competitive inhibition; recombinant; pH 7, 25 °C; Ki(dADP) 0.00061 M
  dATP => dATP; rate law Competitive inhibition; recombinant; pH 7, 25 °C; Ki(ADP) 0.0007 M
  dATP => dATP; rate law Competitive inhibition; recombinant; pH 7, 25 °C; Ki(AMP) 0.00058 M